Organisms with evidence: Taxus baccata, Taxus brevifolia, Taxus cuspidata
Source: PlantCyc 17.0

Steps:
1. geranylgeranyl pyrophosphate => pyrophosphate + taxa-4(20),11(12)-diene (EC 4.2.3.17)
   no enzyme is linked to this step in the database
2. taxa-4(20),11(12)-diene + dioxygen + 2-oxoglutarate => tax-11(12)-ene 4β,20-epoxide + succinate + CO2 (EC 1.14.11)
   no enzyme is linked to this step in the database
3. tax-11(12)-ene 4β,20-epoxide + dioxygen + a reduced [NADPH-hemoprotein reductase] => 4β,20-epoxy-5α-hydroxy-tax-11(12)-ene + H2O + an oxidized [NADPH-hemoprotein reductase] (EC 1.14.14.176)
   no enzyme is linked to this step in the database
4. 4β,20-epoxy-5α-hydroxy-tax-11(12)-ene => oxo-taxadiene-4α-ol (spontaneous)
5. oxo-taxadiene-4α-ol + a reduced [NADPH-hemoprotein reductase] + dioxygen => oxo-taxadiene-4α,9α-diol + an oxidized [NADPH-hemoprotein reductase] + H2O (EC 1.14.14.gg)
   no enzyme is linked to this step in the database
6. oxo-taxadiene-4α,9α-diol + 2-oxoglutarate + dioxygen => oxo-taxadiene-4α-ol-9-one + succinate + CO2 + H2O (EC 1.1.99.l)
   no enzyme is linked to this step in the database
7. oxo-taxadiene-4α-ol-9-one + dioxygen + a reduced [NADPH-hemoprotein reductase] => oxo-taxadiene-4α,10β-diol-9-one + H2O + an oxidized [NADPH-hemoprotein reductase] (EC 1.14.14.105)
   no enzyme is linked to this step in the database
8. oxo-taxadiene-4α,10β-diol-9-one + dioxygen + a reduced [NADPH-hemoprotein reductase] => oxo-taxadiene-2α,4α,10β-triol-9-one + H2O + an oxidized [NADPH-hemoprotein reductase] (EC 1.14.14.183)
   no enzyme is linked to this step in the database
9. oxo-taxadiene-2α,4α,10β-triol-9-one + dioxygen + a reduced [NADPH-hemoprotein reductase] => oxo-taxadiene-1β,2α,4α,10β-tetraol-9-one + H2O + an oxidized [NADPH-hemoprotein reductase] (EC 1.14.14)
   no enzyme is linked to this step in the database
10. oxo-taxadiene-1β,2α,4α,10β-tetraol-9-one + dioxygen + a reduced [NADPH-hemoprotein reductase] => oxo-taxadiene-1β,2α,4α,10β,13α-pentaol-9-one + H2O + an oxidized [NADPH-hemoprotein reductase] (EC 1.14.14.106)
   no enzyme is linked to this step in the database
11. oxo-taxadiene-1β,2α,4α,10β,13α-pentaol-9-one + dioxygen + a reduced [NADPH-hemoprotein reductase] => oxo-taxadiene-1β,2α,4α,7β,10β,13α-hexaol-9-one + H2O + an oxidized [NADPH-hemoprotein reductase] (EC 1.14.14)
   no enzyme is linked to this step in the database
12. acetyl-CoA + oxo-taxadiene-1β,2α,4α,7β,10β,13α-hexaol-9-one => coenzyme A + 10-deacetyl-2-debenzoylbaccatin III (EC 2.3.1.162)
   no enzyme is linked to this step in the database
13. 10-deacetyl-2-debenzoylbaccatin III + benzoyl-CoA => 10-deacetylbaccatin III + coenzyme A (EC 2.3.1.166)
   enzyme: taxane 2α-O-benzoyltransferase [Taxus cuspidata], encoded by 2α-O-benzoyltransferase; evidence: PMID 11095755. Note: A cDNA clone was isolated from cultured Yew Taxus cuspidata cells. The clone was recombinantly expressed in E.coli and the molecular mass of the protein was determined at 50.0 kDa. the protein was shown to catalyze he conversion of 2-debenzoyl-7, 13-diacetylbaccatin III to 7, 13-deacetylbaccatin III.
14. 10-deacetylbaccatin III + acetyl-CoA => baccatin III + coenzyme A (EC 2.3.1.167)
   enzyme: 10-deacetylbaccatin III-10-O-caetyl transferase [Taxus cuspidata], encoded by DBAT; evidence: PMID 10639122. Note: A cDNA was isolated from methyl jasmonate-induced Yew Taxus cuspidata cells. The cDNA was recombinantly expressed in E. coli and the molecular weight of the protein was determined at 49.0 kDa. This protein was shown to catalyze the conversion of the substrate 10-deacetyl-2-debenzoylbaccatin III into 10-deacetylbaccatin III which is the last diterpene inetermediate in the taxol biosynthetic pathway.
15. baccatin III + (3R)-3-amino-3-phenylpropanoyl-CoA => N-debenzoyl-(3'-RS)-2'-deoxytaxol + coenzyme A (EC 2.3.1)
   enzyme: phenylpropanoyltransferase [Taxus cuspidata], encoded by BAPT; evidence: PMID 12232048. Note: A cDNA was cloned from cultured Yew Taxus cuspidata cells induced by methyl jasmonate. The cDNA was recombinantly expressed in E. coli and the molecular mass of the protein was determined at 50.5 kDa. The protein was shown to catalyze the selective 13-O-acylation of baccatin III with (3R)-3-amino-3-phenylpropanoyl-CoA as the acyl donor to form N-debenzoyl-2'-deoxytaxol.
16. N-debenzoyl-(3'-RS)-2'-deoxytaxol + a reduced [NADPH-hemoprotein reductase] + dioxygen => N-debenzoyl-(3'-RS)-taxol + an oxidized [NADPH-hemoprotein reductase] + H2O (EC 1.14.14)
   no enzyme is linked to this step in the database
17. N-debenzoyl-(3'-RS)-taxol + benzoyl-CoA => H+ + paclitaxel + coenzyme A (EC 2.3.1)
   enzyme: taxoid C13-side chain N-benzoyltransferase [Taxus cuspidata], encoded by DBNTBT; evidence: PMID 12089320, 12232048. Note: A cDNA clone was isolated from cultured Yew Taxus cuspidata cells induced by methyl jasmonate. The cDNA was recombinantly expressed in E. coli and the molecular mass of the protein was determined at 49.0 kDa. The protein was shown to catalyze the stereoselective coupling of the surrogate substrate N-debenzoyl-(3'RS)-2'-deoxytaxol with benzoyl-coA to form 3'-epimer of 2'-deoxytaxol. This enzymatic reaction is the final acylation in the taxol biosynthetic pathway.
18. L-phenylalanine => (3R)-β-phenylalanine (EC 5.4.3.10)
   enzyme: phenylalanine aminomutase [Taxus cuspidata], gene not recorded; evidence: PMID 15494399. Note: An annotated EST library of Taxus cuspidate was screened for phenylalanine lyase (PAL)-like sequences; one of them (PAL1981) was cloned and heterogously expressed in E. coli. The recombinant protein was capable to catalyze the isomerization of 2S-α-phenylalanine to 3R-β-phenylalanine while retaining configuration and the 3R-hydrogen at C-3. The enzyme also catalyzed the enantio-specific reverse reaction with comparable efficiency. The phenylalanine aminomutase did not require any cofactors; the reaction was autocatalytically achieved through a 4-methylideneimidazol-5-one (MIO) functional group within the active site. The observed catalytic reaction of the recombinant enzyme is in agreement with the described reaction mechanism of the native enzyme in Taxus brevifolia.
   enzyme: phenylalanine aminomutase [Taxus chinensis], gene not recorded; evidence: PMID 15494399, 15878763. Note: The phenylalanine aminomutase (PAM) was isolated and purified to apparent homogeneity from cell cultures of Taxus chinensis. Peptide sequences of the purified enzyme was used to obtain the PAM cDNA clone which was heterogously expressed in E. coli. The recombinant enzyme was demonstrated to catalyze the conversion of the only accepted substrate 2S-α-phenylalanine (L-phenylalanine) to form 3R-β-phenylalanine. The native enzyme was determined as a homodimer consisting of two 80 kDa dimers. The native enzyme exhibited a rather slow conversion indicating that PAM is one of the rate-limiting enzymes of the taxol biosynthesis. The enzyme carried out the reaction without need of cofactors and was shown to process the reaction through 4-methylideneimidazole-5-one (MIO) which is expected to be catalytic electrophile. The protein described here was very similar to the phenylalanine aminomutase from Taxus cuspidata with a 98.7% similarity.
19. (3R)-β-phenylalanine + ATP + coenzyme A => (3R)-3-amino-3-phenylpropanoyl-CoA + AMP + pyrophosphate (EC 6.2.1)
   no enzyme is linked to this step in the database

Genes (4): 2α-O-benzoyltransferase, DBAT, BAPT, DBNTBT

The pathway described above is: paclitaxel biosynthesis

Identifier: PWY-5660
Pathway class: Diterpenoid Biosynthesis
Expected taxonomic range: Pinidae
References: PMID 11707604, 11095755, 12089320, 8621577, 11171980

Summary:
Taxol is a highly effective anticancer drug extensively used in the treament of various carcinomas, melanomas and sarcomas [PMID 11707604]. The first taxol was isolated from the bark of the Pacific yew Taxus brevifolia, its limited supply prompted intensive research efforts to find alternate sources including isolation from renewable foliage tissues. Currently, biosynthesis in tissue culture systems from renewable plantation-grown Taxus species along with semisynthesis of taxol and its analogs from advanced taxane diterpenoid metabolites remains the main source for this potent chematherapeutic agent [PMID 8621577]. Total synthesis is not yet a commercially viable option and the problem inhibiting wider application of this drug is its limited supply from the plant source. The increasing demand for improved biological production requires an understanding of the biosynthetic pathways leading to taxol and related taxoids. The total number of naturally occuring taxoid drugs now stand at 350. This has led to the discovery of novel structures and preparation of new derivatives with improved biological properties (second generation taxoid drugs) [PMID 11707604]. With taxol being approved for treatment in additional types of cancer, isolation from natural sources is limiting and research now aims at the up-regulation of the taxol biosynthetic pathway by overexpression of selected genes in Taxus or other suitable hosts [PMID 12089320]. The early steps of taxol biosynthesis involve the cyclization of geranylgeranyl pyrophosphate, followed by cytochrome P450-mediated hydroxylation at C5, acetylation of this intermediate followed by a second cytochrome P450-dependent hydroxylation at C10. Subsequent steps involve further cytochrome P450 catalyzed oxygenations and CoA-depentent acylations [PMID 11171980].
